Organisms with evidence: Nicotiana tabacum, Cistus creticus
Source: MetaCyc

Steps:
1. geranylgeranyl diphosphate + H2O => (13E)-8α-hydroxylabd-13-en-15-yl diphosphate (EC 4.2.1.133)
   enzyme: copal-8-ol diphosphate synthase, gene not recorded
   enzyme: copal-8-ol diphosphate synthase [Nicotiana tabacum], encoded by CPS2 (G3CCC0); activated by Mg2+
   enzyme: copal-8-ol diphosphate synthase [Cistus creticus], encoded by CLS
2. (13E)-8α-hydroxylabd-13-en-15-yl diphosphate => manoyl oxide + diphosphate (EC 4.2.3.190)
   no enzyme is linked to this step in the database
3. (13E)-8α-hydroxylabd-13-en-15-yl diphosphate + H2O + a reduced unknown electron carrier => labd-13-en-8α-,15 diol + diphosphate + an oxidized unknown electron carrier
   no enzyme is linked to this step in the database
   follows step 1
4. (13E)-8α-hydroxylabd-13-en-15-yl diphosphate => 13-epi manoyl oxide + diphosphate
   no enzyme is linked to this step in the database
   follows step 1

Genes (2): CPS2, CLS

The pathway described above is: labdane-type diterpenes biosynthesis

Identifier: PWY-6645
Pathway class: Diterpenoid Biosynthesis
Expected taxonomic range: Cistus
Expected taxonomic range: Cistus
